# Thalidomide
Organism: Homo sapiens

Receptors in cell-cell communication lists:
ABCB1 (ATP-dependent translocase ABCB1): listed by MetaLinksDB; metabolite inhibition; score 757
FGFR2 (Fibroblast growth factor receptor 2): listed by MetaLinksDB; metabolite binding; score 854; metabolite inhibition